N,N-diacetylcystine
Homo sapiens, Comparative Toxicogenomics Database, MeSH C056709

N,N-diacetylcystine results in decreased expression of protein:
- IL2RA, ITGAM, SELL (PMID 17157857)

N,N-diacetylcystine affects the expression of protein:
- PTPRC (PMID 17157857)

Interactions in context:
- N,N-diacetylcystine inhibits the reaction [TNF protein results in decreased expression of NOS3 mRNA] (PMID 17157857)
- N,N-diacetylcystine inhibits the reaction [TNF protein results in decreased expression of NOS3 protein] (PMID 17157857)
- N,N-diacetylcystine inhibits the reaction [TNF protein results in decreased abundance of Nitric Oxide] (PMID 17157857)
